Thiamine diphosphate biosynthesis in Caldanaerobacter subterraneus subsp. tengcongensis (strain DSM 15242 / JCM 11007 / NBRC 100824 / MB4) (Thermoanaerobacter tengcongensis)

Class: Cofactor biosynthesis

Member: Phosphomethylpyrimidine synthase, gene thiC (TTE1565), UniProt Q8R9P1, EC 4.1.99.17
  5-amino-1-(5-phospho-beta-D-ribosyl)imidazole + S-adenosyl-L-methionine = 4-amino-2-methyl-5-(phosphooxymethyl)pyrimidine + CO + 5'-deoxyadenosine + formate + L-methionine + 3 H(+) [RHEA:24840]
  Cofactors: [4Fe-4S] cluster
  Function: Catalyzes the synthesis of the hydroxymethylpyrimidine phosphate (HMP-P) moiety of thiamine from aminoimidazole ribotide (AIR) in a radical S-adenosyl-L-methionine (SAM)-dependent reaction.
  Evidence for the pathway: by sequence model
Member: Probable tRNA sulfurtransferase, gene thiI (TTE1662), UniProt Q8R9F0, EC 2.8.1.4
  [ThiI sulfur-carrier protein]-S-sulfanyl-L-cysteine + a uridine in tRNA + 2 reduced [2Fe-2S]-[ferredoxin] + ATP + H(+) = [ThiI sulfur-carrier protein]-L-cysteine + a 4-thiouridine in tRNA + 2 oxidized [2Fe-2S]-[ferredoxin] + AMP + diphosphate [RHEA:24176]
  [ThiS sulfur-carrier protein]-C-terminal Gly-Gly-AMP + S-sulfanyl-L-cysteinyl-[cysteine desulfurase] + AH2 = [ThiS sulfur-carrier protein]-C-terminal-Gly-aminoethanethioate + L-cysteinyl-[cysteine desulfurase] + A + AMP + 2 H(+) [RHEA:43340]
  Location: Cytoplasm
  Function: Catalyzes the ATP-dependent transfer of a sulfur to tRNA to produce 4-thiouridine in position 8 of tRNAs, which functions as a near-UV photosensor. Also catalyzes the transfer of sulfur to the sulfur carrier protein ThiS, forming ThiS-thiocarboxylate. This is a step in the synthesis of thiazole, in the thiamine biosynthesis pathway. The sulfur is donated as persulfide by IscS (By similarity).

Sub-pathway: 4-methyl-5-(2-phosphoethyl)-thiazole from 5-(2-hydroxyethyl)-4-methylthiazole
Step 1 of 1: Hydroxyethylthiazole kinase, gene thiM (TTE2232), UniProt Q8R807, EC 2.7.1.50
  5-(2-hydroxyethyl)-4-methylthiazole + ATP = 4-methyl-5-(2-phosphooxyethyl)-thiazole + ADP + H(+) [RHEA:24212]
  Cofactors: Mg(2+)
  Function: Catalyzes the phosphorylation of the hydroxyl group of 4-methyl-5-beta-hydroxyethylthiazole (THZ).
  Evidence for the pathway: by sequence model

Sub-pathway: thiamine phosphate from 4-amino-2-methyl-5-diphosphomethylpyrimidine and 4-methyl-5-(2-phosphoethyl)-thiazole
Step 1 of 1: Thiamine-phosphate synthase, gene thiE (TTE2233), UniProt Q8R806, EC 2.5.1.3
  2-[(2R,5Z)-2-carboxy-4-methylthiazol-5(2H)-ylidene]ethyl phosphate + 4-amino-2-methyl-5-(diphosphooxymethyl)pyrimidine + 2 H(+) = thiamine phosphate + CO2 + diphosphate [RHEA:47844]
  2-(2-carboxy-4-methylthiazol-5-yl)ethyl phosphate + 4-amino-2-methyl-5-(diphosphooxymethyl)pyrimidine + 2 H(+) = thiamine phosphate + CO2 + diphosphate [RHEA:47848]
  4-methyl-5-(2-phosphooxyethyl)-thiazole + 4-amino-2-methyl-5-(diphosphooxymethyl)pyrimidine + H(+) = thiamine phosphate + diphosphate [RHEA:22328]
  Cofactors: Mg(2+)
  Function: Condenses 4-methyl-5-(beta-hydroxyethyl)thiazole monophosphate (THZ-P) and 2-methyl-4-amino-5-hydroxymethyl pyrimidine pyrophosphate (HMP-PP) to form thiamine monophosphate (TMP).
  Evidence for the pathway: by sequence model
